Antimycin A
organism not stated, Comparative Toxicogenomics Database, MeSH D000968

Antimycin A analog results in decreased activity of protein:
- BCL2L1 (PMID 16080463)

Interactions in context:
- Antimycin A inhibits the reaction [IL1B protein results in increased expression of SOD2 mRNA] (PMID 11264281)

Effects on cell and tissue processes:
- Antimycin A results in increased cell death, in Kidney Tubules, Proximal (PMID 8015346)
- brucine inhibits the reaction [Antimycin A results in increased cell death], in Kidney Tubules, Proximal (PMID 8015346)
- [PDGFB protein binds to PDGFB protein] inhibits the reaction [[Iodoacetates co-treated with Antimycin A] results in increased cell death], in Retina, Microvessels (PMID 11840346)
- Strychnine inhibits the reaction [Antimycin A results in increased cell death], in Kidney Tubules, Proximal (PMID 8015346)
- Tolbutamide inhibits the reaction [[PDGFB protein binds to PDGFB protein] inhibits the reaction [[Iodoacetates co-treated with Antimycin A] results in increased cell death]], in Retina, Microvessels (PMID 11840346)
- Antimycin A results in decreased electron transport chain, in Mitochondria (PMID 9828209)
